Organism: Homo sapiens

Regulation collected from pathway and interaction resources:
- BCL9 (B-cell CLL/lymphoma 9 protein) activates [this gene product] [BioGRID, HINT, HPRD, IntAct, Lit-BM-17, SIGNOR; PMID 14612447, 18498752, 11955446]
- AR (Androgen receptor) regulates transcription of [this gene product] [HTRIdb; PMID 20610535]
- Binding partners, no direction known: LENG8 [SPIKE; PMID 20936779]; SPTBN1 [SPIKE; PMID 20936779]

Intercellular roles and location: intracellular

Target: PYGO1
Identifier: Q9Y3Y4
Protein name: Pygopus homolog 1